Organism: Mus musculus
Source: PhosphoSitePlus regulatory sites

Modified sites with a known effect (1):
- S536 phosphorylation: AEKSKREsFGKLFRK | domain ATG17_like | function: intracellular localization | process: carcinogenesis, inhibited | PMID 35220675

Protein: Rb1cc1 (RB1-inducible coiled-coil 1)
Protein type: Autophagy; DNA-binding; Transcription factor; Tumor suppressor
UniProt: Q9ESK9
